Decrease, mbp
Key event 2198, AOP-Wiki

Level of organisation: Molecular
Upstream events: Increase, CNS Neural cell death
Downstream events: N/A, Neurodegeneration

Part of:
- Neuron defect induced early behavioral change (AOP 471, as key event)